# Noscapine biosynthesis, (S)-reticuline => noscapine
KEGG module M00946
Type: Pathway module

## Reaction steps
1. (S)-Reticuline => (S)-Scoulerine. (S)-Reticuline + Oxygen <=> (S)-Scoulerine + Hydrogen peroxide (R03831, EC 1.21.3.3); catalysed by reticuline oxidase (BBE1, K00307).
2. (S)-Scoulerine => Isocorypalmine. S-Adenosyl-L-methionine + (S)-Scoulerine <=> S-Adenosyl-L-homocysteine + Isocorypalmine (R03835, EC 2.1.1.117); catalysed by (S)-scoulerine 9-O-methyltransferase (SMT, K13397).
3. Isocorypalmine => (S)-Canadine. Isocorypalmine + [Reduced NADPH---hemoprotein reductase] + Oxygen <=> (S)-Canadine + [Oxidized NADPH---hemoprotein reductase] + 2 H2O (R04400, EC 1.14.19.68); catalysed by (S)-stylopine/(S)-canadine/(S)-nandinine synthase (CYP719A1_2_3_13, K13395).
4. (S)-Canadine => (S)-cis-N-Methylcanadine. S-Adenosyl-L-methionine + (S)-Canadine <=> S-Adenosyl-L-homocysteine + (S)-cis-N-Methylcanadine (R08789, EC 2.1.1.122); catalysed by (S)-tetrahydroprotoberberine N-methyltransferase (K13396).
5. (S)-cis-N-Methylcanadine => (S)-1-Hydroxy-cis-N-methylcanadine. (S)-cis-N-Methylcanadine + [Reduced NADPH---hemoprotein reductase] + Oxygen <=> (S)-1-Hydroxy-cis-N-methylcanadine + [Oxidized NADPH---hemoprotein reductase] + H2O (R11687, EC 1.14.14.166); catalysed by (S)-N-methylcanadine 1-hydroxylase (CYP82Y1, K20621).
6. (S)-1-Hydroxy-cis-N-methylcanadine => (13S,14R)-1,13-Dihydroxy-cis-N-methylcanadine. (S)-1-Hydroxy-cis-N-methylcanadine + [Reduced NADPH---hemoprotein reductase] + Oxygen <=> (13S,14R)-1,13-Dihydroxy-cis-N-methylcanadine + [Oxidized NADPH---hemoprotein reductase] + H2O (R11688, EC 1.14.14.163); catalysed by (S)-1-hydroxy-N-methylcanadine 13-hydroxylase (CYP82X2, K22094).
7. (13S,14R)-1,13-Dihydroxy-cis-N-methylcanadine => (13S,14R)-13-O-Acetyl-1-hydroxy-cis-N-methylcanadine. (13S,14R)-1,13-Dihydroxy-cis-N-methylcanadine + Acetyl-CoA <=> (13S,14R)-13-O-Acetyl-1-hydroxy-cis-N-methylcanadine + CoA (R11689, EC 2.3.1.285); catalysed by (13S,14R)-1,13-dihydroxy-N-methylcandine 13-O-acetyltransferase (AT1, K22095).
8. (13S,14R)-13-O-Acetyl-1-hydroxy-cis-N-methylcanadine => (13S,14R)-13-O-Acetyl-1,8-dihydroxy-cis-N-methylcanadine. (13S,14R)-13-O-Acetyl-1-hydroxy-cis-N-methylcanadine + [Reduced NADPH---hemoprotein reductase] + Oxygen <=> (13S,14R)-13-O-Acetyl-1,8-dihydroxy-cis-N-methylcanadine + [Oxidized NADPH---hemoprotein reductase] + H2O (R11690, EC 1.14.14.167); catalysed by (13S,14R)-13-O-acetyl-1-hydroxy-N-methylcanadine 8-hydroxylase (CYP82X1, K22096).
9. (13S,14R)-13-O-Acetyl-1,8-dihydroxy-cis-N-methylcanadine => 4'-O-Desmethyl-3-O-acetylpapaveroxine. (13S,14R)-13-O-Acetyl-1,8-dihydroxy-cis-N-methylcanadine <=> 4'-O-Desmethyl-3-O-acetylpapaveroxine + H+ (R11691).
10. 4'-O-Desmethyl-3-O-acetylpapaveroxine => 3-O-Acetylpapaveroxine. 4'-O-Desmethyl-3-O-acetylpapaveroxine + S-Adenosyl-L-methionine <=> 3-O-Acetylpapaveroxine + S-Adenosyl-L-homocysteine (R11692, EC 2.1.1.352, 2.1.1.-); catalysed by 3-O-acetyl-4'-O-demethylpapaveroxine 4'-O-methyltransferase subunit OMT2 (OMT2, K23157), 3-O-acetyl-4'-O-demethylpapaveroxine 4'-O-methyltransferase subunit OMT3 (OMT3, K23158).
11. 3-O-Acetylpapaveroxine => Papaveroxine. 3-O-Acetylpapaveroxine + H2O <=> Papaveroxine + Acetate (R11693, EC 3.1.1.105); catalysed by 3-O-acetylpapaveroxine carboxylesterase (CXE1, K22097).
12. Papaveroxine => Narcotine hemiacetal. Papaveroxine <=> Narcotine hemiacetal (R10018).
13. Narcotine hemiacetal => alpha-Narcotine. Narcotine hemiacetal + NAD+ <=> alpha-Narcotine + NADH + H+ (R10020, EC 1.1.1.415); catalysed by noscapine synthase (SDR1, NOS, K22098).

## Required orthologs, block by block
1. reticuline oxidase (BBE1, K00307)
2. (S)-scoulerine 9-O-methyltransferase (SMT, K13397)
3. (S)-stylopine/(S)-canadine/(S)-nandinine synthase (CYP719A1_2_3_13, K13395)
4. (S)-tetrahydroprotoberberine N-methyltransferase (K13396)
5. (S)-N-methylcanadine 1-hydroxylase (CYP82Y1, K20621)
6. (S)-1-hydroxy-N-methylcanadine 13-hydroxylase (CYP82X2, K22094)
7. (13S,14R)-1,13-dihydroxy-N-methylcandine 13-O-acetyltransferase (AT1, K22095)
8. (13S,14R)-13-O-acetyl-1-hydroxy-N-methylcanadine 8-hydroxylase (CYP82X1, K22096)
9. complex of 3-O-acetyl-4'-O-demethylpapaveroxine 4'-O-methyltransferase subunit OMT2 (OMT2, K23157) + 3-O-acetyl-4'-O-demethylpapaveroxine 4'-O-methyltransferase subunit OMT3 (OMT3, K23158)
10. 3-O-acetylpapaveroxine carboxylesterase (CXE1, K22097)
11. noscapine synthase (SDR1, NOS, K22098)

## Logical definition
K00307 K13397 K13395 K13396 K20621 K22094 K22095 K22096 (K23157+K23158) K22097 K22098

## Pathways
Isoquinoline alkaloid biosynthesis (map00950)
Metabolic pathways (map01100)
Biosynthesis of secondary metabolites (map01110)
